MNXR152630: reaction in the MetaNetX namespace

Reaction: (2E)-Octadecenoyl-[acp] (MNXM728718) + H2O (WATER) = (3R)-3-Hydroxyoctadecanoyl-[acyl-carrier protein] (MNXM735182)
Not balanced or not checked.
Compounds:
- (2E)-Octadecenoyl-[acp] (MNXM728718; chebi:80388), C18H33OS*, charge 0, SMILES [*]SC(=O)/C=C/CCCCCCCCCCCCCCC
- H2O (WATER; mnx:WATER), H2O, charge 0, SMILES [H]O[H]
- (3R)-3-Hydroxyoctadecanoyl-[acyl-carrier protein] (MNXM735182; keggC:C16220), C18H35O2S*, charge 0, SMILES [*]SC(=O)C[C@H](O)CCCCCCCCCCCCCCC
EC numbers: 2.3.1.-; 4.2.1.-

The same reaction in each source database:
- KEGG R07764: (3R)-3-Hydroxyoctadecanoyl-[acyl-carrier protein] <=> (2E)-Octadecenoyl-[acp] + H2O
